References for The YiaA-YiaB (YiaAB) Family (TC 9.B.44)
=======================================================

Drew, D., D. Sjöstrand, J. Nilsson, T. Urbig, C.N. Chin, J.W. de Gier, and G. von Heijne. (2002). Rapid topology mapping of Escherichia coli inner-membrane proteins by prediction and PhoA/GFP fusion analysis. Proc. Natl. Acad. Sci. USA 99: 2690-2695.
Sawhney, M., D. Tamang, and M.H. Saier, Jr. (2007). Integral membrane proteins with four transmembrane α-helical segments. (In preparation)